Automatic matches of the figure's words to Homo sapiens gene names (unchecked): PROC, CD74, CXCR2, CD44, MIF, TNF, IL18, CYTL1, CD163, GDF10, CXCL12, UCMA

Caption: The summary of the findings. (A) The cell fraction difference between patients with OA and non-OA controls. The InfC and preInfC are newly identified chondrocyte populations, which are largely absent in non-OA controls. (B) The MIF expressed by other chondrocytes interacts with the CD74-CXCR2/4-CD44 complex expressed by InfCs and activates the MAPK signalling pathway, which increases the expression of the activator protein 1 (AP-1) transcription factor and further promotes the transcription of pro-inflammatory cytokines. This figure was created by BioRender. (C) An integrative analysis of scRNA-seq data and bulk RNA-seq data demonstrates two major subtypes of patients with OA are stratified by preFC, resulting in an inflammatory-related subtype (group A) and a non-inflammatory-related subtype of OA (group B). (D) An integrative analysis of scRNA-seq data and GWAS summary data shows that HTC is the key chondrocyte population that drives the susceptibility to the pathogenesis of OA. CXCR2/4, C-X-C motif chemokine receptor 2/4; ECM, extracellular matrix; GWAS, genome-wide association studies; HTC, hypertrophic chondrocyte; InfC, inflammatory chondrocyte; MIF, macrophage migration inhibitory factor; MAPK, mitogen-activated protein kinase; OA, osteoarthritis; preFC, prefibrocartilage chondrocyte; preInfC, pre-inflammatory chondrocyte; scRNA-seq, single-cell RNA sequencing
Paper: Unveiling inflammatory and prehypertrophic cell populations as key contributors to knee cartilage degeneration in osteoarthritis using multi-omics data integration. Yue Fan, et al. Ann Rheum Dis. 2024 Jul;83(7). PMC11187367, F6
Pathway figure: Summary of the findings
